Endocrine related Hippo Signaling Pathway
Epigenetic programming alterations in alligators from environmentally contaminated lakes. Louis J. Guillette, et al. Gen Comp Endocrinol. ;238:4-12. PMC5064863, Fig. 5

Endocrine related Hippo Signaling Pathway. The genes involved in the pathway are identified and those DMR associated genes are circled and lettered in red.

Candidate Homo sapiens genes, from OCR of the figure and alias matching: PATJ, AMOT, PALS1, SCRIB, SAV1, MST1, LATS1, LATS2, RASSF6, AREG, ITGB2, AFP, SMAD7, FGF1, AMH, ID2, ID1, AXIN2, NKD1, MYC, CTNNB1, APC, SOX2, BIRC2, BIRC5
